# Ap5-Cer
KEGG glycan G00849
Also called: (GalNAc)2 (Glc)1 (GlcNAc)1 (Man)1 (Cer)1

Properties:
Mass: 933.9 (Cer)
Composition: (GalNAc)2 (Glc)1 (GlcNAc)1 (Man)1 (Cer)1

Classification:
Lipids > SP  Sphingolipids > SP05 Neutral glycosphingolipids > SP0508 GlcNAcbeta1-3Manbeta1-4Glc- (Arthro series)

Comment:
Same as: C13923
